MIBiG BGC0000208: chelocardin

Organism: Amycolatopsis sulphurea (NCBI taxon 76022)
Biosynthetic class: PKS
Locus: KC870000.2
Annotation: completeness complete, quality questionable.

Compounds
- chelocardin: C22H21NO7, 411.1318 Da; SMILES [H][C@@]12CC3=C(C(O)=C4C(O)=C(C)C=CC4=C3C)C(=O)[C@]1(O)C(=O)C(C(C)=O)=C(O)[C@@H]2N; bioactivity: antibacterial; database ids npatlas:NPA018131, pubchem:71402

Genes, in cluster order
- orf1 (QPT54834.1; 315 aa, + strand): hypothetical protein
- orf2 (QPT54835.1; 492 aa, + strand): hypothetical protein
- chdP (AHD25926.1; 432 aa, + strand): putative keto-acyl synthase alpha. predicted role: biosynthetic; domain order PKS_KS(Iterative-KS)
- chdK (AHD25927.1; 418 aa, + strand): putative keto-acyl synthase beta. predicted role: biosynthetic; domain order PKS_KS(Trans-AT-KS)
- chdS (AHD25928.1; 88 aa, + strand): putative acyl carrier protein. predicted role: biosynthetic, additional; domain order ACP
- chdQI (AHD25929.1; 302 aa, - strand): putative cyclase/aromatase. predicted role: biosynthetic, additional; domain order Polyketide_cyc2
- chdMII (AHD25930.1; 343 aa, - strand): putative methyltransferase. predicted role: biosynthetic, additional; domain order oMT
- chdGIV (AHD25931.1; 399 aa, + strand): putative glycosyltransferase. predicted role: biosynthetic, additional; domains MGT
- chdTn (AHD25932.2; 511 aa, + strand): putative transposase
- chdR (AHD25933.1; 481 aa, - strand): putative exporter. predicted role: transport
- chdA (AHD25934.1; 190 aa, + strand): putative transcriptional regulator. predicted role: regulatory
- chdN (AHD25935.1; 448 aa, - strand): putative aminotransferase. predicted role: biosynthetic, additional; domain order Aminotran_1_2
- chdOI (AHD25936.1; 404 aa, + strand): putative oxygenase. predicted role: biosynthetic, additional; domains Pyr_redox_2, DAO
- chdMI (AHD25937.1; 341 aa, - strand): putative methyltransferase. predicted role: biosynthetic, additional
- chdL-chdOIII (AHD25943.1; 643 aa, - strand): putative acyl-CoA ligase/oxygenase fusion protein. predicted role: biosynthetic, additional; domain order AMP-binding
- chdX (AHD25939.1; 150 aa, - strand): putative cyclase
- chdT (AHD25940.1; 262 aa, + strand): putative ketoreductase. predicted role: biosynthetic, additional; domain order PKS_KR
- chdQII (AHD25941.1; 315 aa, + strand): putative cyclase/aromatase. predicted role: biosynthetic, additional; domain order Polyketide_cyc2 - Polyketide_cyc2
- chdOII-chdY (AHD25942.2; 806 aa, + strand): putative oxygenase/cyclase fusion protein. predicted role: biosynthetic, additional
- chdB (QPT54836.1; 258 aa, + strand): SARP family transcriptional regulator. predicted role: regulatory
- chdC (QPT54837.1; 212 aa, - strand): LuxR family transcriptional regulator. predicted role: regulatory

References: PMID 24043447, PMID 33341113